A KEGG ortholog group

Pathways:
Rap1 signaling pathway (map04015)
cGMP-PKG signaling pathway (map04022)
cAMP signaling pathway (map04024)
Chemokine signaling pathway (map04062)
Sphingolipid signaling pathway (map04071)
Hormone signaling (map04081)
Neuroactive ligand signaling (map04082)
Meiosis - yeast (map04113)
Adrenergic signaling in cardiomyocytes (map04261)
Axon guidance (map04360)
Apelin signaling pathway (map04371)
Gap junction (map04540)
Platelet activation (map04611)
Leukocyte transendothelial migration (map04670)
Circadian entrainment (map04713)
Retrograde endocannabinoid signaling (map04723)
Glutamatergic synapse (map04724)
Cholinergic synapse (map04725)
Serotonergic synapse (map04726)
GABAergic synapse (map04727)
Dopaminergic synapse (map04728)
Long-term depression (map04730)
map04900 (map04900)
Progesterone-mediated oocyte maturation (map04914)
Estrogen signaling pathway (map04915)
Melanogenesis (map04916)
Oxytocin signaling pathway (map04921)
Regulation of lipolysis in adipocytes (map04923)
Renin secretion (map04924)
Relaxin signaling pathway (map04926)
Parathyroid hormone synthesis, secretion and action (map04928)
Cushing syndrome (map04934)
Growth hormone synthesis, secretion and action (map04935)
Gastric acid secretion (map04971)
Parkinson disease (map05012)
Cocaine addiction (map05030)
Morphine addiction (map05032)
Alcoholism (map05034)
Pertussis (map05133)
Chagas disease (map05142)
Toxoplasmosis (map05145)
Human cytomegalovirus infection (map05163)
Human immunodeficiency virus 1 infection (map05170)
Pathways in cancer (map05200)
Chemical carcinogenesis - receptor activation (map05207)

Diseases:
Adrenal carcinoma (H00033)
Auriculocondylar syndrome (H01884)
Familial ventricular tachycardia (H02269)
Neurodevelopmental disorder with glutamatergic synapse dysfunction (H02705)

Functional classification:
KEGG Orthology (KO) > Brite Hierarchies > Protein families: signaling and cellular processes > Exosome
KEGG Orthology (KO) > Brite Hierarchies > Protein families: signaling and cellular processes > GTP-binding proteins
Exosome > Exosomal proteins > Proteins found in most exosomes
GTP-binding proteins > Heterotrimeric G-proteins > Alpha Subunits > Alpha type 1 (Gi/o) [OT]

The ortholog described above: guanine nucleotide-binding protein G(i) subunit alpha
KEGG ortholog K04630
Symbol: GNAI

Genes in model organisms:
Homo sapiens (human): GNAI1, GNAI2, GNAI3
Mus musculus (house mouse): Gnai1, Gnai2, Gnai3
Drosophila melanogaster (fruit fly): Galphai
Caenorhabditis elegans (nematode): gpa-4, gpa-16
Saccharomyces cerevisiae (budding yeast): GPA2
Rattus norvegicus (rat): Gnai3, Gnai1, Gnai2
Danio rerio (zebrafish): gnai3, gnaia, gnai2b, gnai2a, gnai1
Schizosaccharomyces pombe (fission yeast): gpa2

References:
Bray P et al. Human cDNA clones for an alpha subunit of Gi signal-transduction protein. Proc Natl Acad Sci U S A 84:5115-9 (1987) PMID:3110783
Beals CR et al. A small multigene family encodes Gi signal-transduction proteins. Proc Natl Acad Sci U S A 84:7886-90 (1987) PMID:3120178
